Small heat shock protein IbpA (ibpA, b3687, UniProt P0C054)

Organism: Escherichia coli K-12 MG1655
General function: response to heat
Specific function: Associates with aggregated proteins, together with IbpB, to stabilize and protect them from irreversible denaturation and extensive proteolysis during heat shock and oxidative stress. Aggregated proteins bound to the IbpAB complex are more efficiently refolded and reactivated by the ATP-dependent chaperone systems ClpB and DnaK/DnaJ/GrpE. Its activity is ATP-independent.

Gene Ontology
Function: cytoplasm; identical protein binding; protein stabilization; response to heat